Chlorophyll biosynthesis (light-independent) in Picea abies (Norway spruce) (Picea excelsa)

Class: Porphyrin-containing compound metabolism

Member: Light-independent protochlorophyllide reductase iron-sulfur ATP-binding protein, gene chlL, UniProt O47041, EC 1.3.7.7
  chlorophyllide a + oxidized 2[4Fe-4S]-[ferredoxin] + 2 ADP + 2 phosphate = protochlorophyllide a + reduced 2[4Fe-4S]-[ferredoxin] + 2 ATP + 2 H2O [RHEA:28202]
  Cofactors: [4Fe-4S] cluster
  Location: Plastid, chloroplast
  Function: Component of the dark-operative protochlorophyllide reductase (DPOR) that uses Mg-ATP and reduced ferredoxin to reduce ring D of protochlorophyllide (Pchlide) to form chlorophyllide a (Chlide). This reaction is light-independent. The L component serves as a unique electron donor to the NB-component of the complex, and binds Mg-ATP.
  Evidence for the pathway: by sequence model
